Ortholog: NADPH:quinone reductase
KEGG ortholog K10133
Symbol: TP53I3, PIG3
EC: 1.6.5.5

Pathways
  p53 signaling pathway (map04115)

Genes in model organisms
  Homo sapiens (human): TP53I3
  Danio rerio (zebrafish): tp53i3

References
  Polyak K et al. A model for p53-induced apoptosis. Nature 389:300-5 (1997) PMID:9305847
  Porte S et al. Three-dimensional structure and enzymatic function of proapoptotic human p53-inducible quinone oxidoreductase PIG3. J Biol Chem 284:17194-205 (2009) PMID:19349281
